Hamp: innate immunity interactions
Curated in InnateDB. Organism: Mus musculus.

Complex of 3 interactors (transcriptional regulation; Hamp dna). electrophoretic mobility supershift assay, macrophage, ascites, PMID 19652026
Hamp interacts with Cebpb (transcriptional regulation; Hamp dna). electrophoretic mobility supershift assay, macrophage, ascites, PMID 19652026
Stat1 interacts with Hamp (transcriptional regulation; Hamp dna). electrophoretic mobility supershift assay, macrophage, ascites, PMID 19652026